Reaction: Hg(2+) + Alkane = Alkylmercury
Not balanced or not checked.
Compounds:
- Hg(2+) (MNXM1562; chebi:16793), Hg, charge 2, SMILES [Hg+2]
- Alkane (MNXM730254; keggC:C01371), H4*, charge 0, SMILES [H][*]([H])([H])[H]
- Alkylmercury (MNXM739413; keggC:C01343), H3Hg*, charge 1, SMILES [H][*]([H])([H])[Hg+]

The same reaction in each source database:
- KEGG: Alkylmercury + H+ <=> Alkane + Mercury(2+)

Names: alkylmercury mercuric-lyase (alkane-forming); alkylmercury lyase
EC numbers: 4.99.1.2 (alkylmercury lyase)
Source identifiers: KEGG R03529
MetaNetX MNXR148216
